LINC01170 (Homo sapiens): relations recorded in Comparative Toxicogenomics Database

LINC01170 is affected by aflatoxin B1 [PMID 30157460]; triclosan [PMID 30510588].